Apoptosis signaling pathway
Source: PANTHER, through Pathway Commons. Organism: Homo sapiens.
Genes (108): AIFM1, AKT1, AKT2, AKT3, APAF1, ATF1, ATF2, ATF3, ATF4, ATF6, ATF6B, ATF7, BAG3, BAG4, BAK1, BAX, BCL2, BCL2L1, BCL2L10, BCL2L11, BCL2L2, BCL2L2-PABPN1, BIK, BIRC2, BIRC3, BOK, CASP10, CASP3, CASP7, CASP8, CASP9, CFLAR, CHUK, CRADD, CREM, CYCS, DAXX, DIABLO, EIF2AK2, EIF2S1, ENDOG, FADD, FAS, FASLG, FOS, GZMB, GZMH, HSPA1A, HSPA1B, HSPA1L, HSPA2, HSPA5, HSPA6, HSPA8, IGF2R, IKBKB, JDP2, JUN, LTA, LTB, MADD, MAP2K3, MAP2K4, MAP2K7, MAP3K1, MAP3K14, MAP3K5, MAP4K2, MAP4K3, MAP4K4, MAPK1, MAPK10, MAPK3, MAPK8, MAPK9, MCL1, NFKB1, NFKB2, NFKBIA, PIK3CA, PIK3CB, PIK3CD, PIK3CG, PRKCA, PRKCB, PRKCD, PRKCE, PRKCG, PRKCH, PRKCQ, PRKRA, REL, RELA, RELB, RIPK1, TMBIM6, TNF, TNFRSF10A, TNFRSF10B, TNFRSF10C, TNFRSF10D, TNFRSF1A, TNFRSF1B, TNFSF10, TP53, TRADD, TRAF2, XIAP
These relations were computed from reaction records, so a cited paper may support only one of the underlying steps.

Relations between its molecules:
AIFM1 changes the state of ENDOG.
AKT1 changes the state of CHUK [PMID 10485710, 12048203, 15483224, 15538382, 18515365, 18794113 and 6 more]; IKBKB.
AKT2 changes the state of CHUK [PMID 10485710, 12048203, 18515365, 18794113, 19609947, 23312004 and 3 more]; IKBKB.
AKT3 changes the state of CHUK [PMID 10485710]; IKBKB.
APAF1 changes the state of CASP9 [PMID 9390557].
Each of BAG3, BCL2L11, BCL2L2, BCL2L2-PABPN1, BOK, TMBIM6 changes the state of BAK1, BAX.
BAG4 changes the state of CASP10, CASP8.
BAK1 changes the state of AIFM1 [PMID 22245142]; DIABLO [PMID 10929711, 12660240, 12941691, 17724022].
BAX changes the state of CYCS [PMID 9873064, 10809769, 12376548, 12660240, 12941691, 16200196].
BCL2 changes the state of BAK1 [PMID 17308071]; BAX [PMID 20664932].
BCL2L1 changes the state of BAK1, CYCS; BAX [PMID 19366808, 21458670].
BCL2L10 changes the state of BCL2L1.
BIRC2 changes the state of CASP3, CASP7; CASP9 [PMID 10940292, 12097334].
BIRC3 changes the state of CASP3 [PMID 9384571]; CASP7 [PMID 9230442]; CASP9 [PMID 10940292, 12097334].
CASP10 changes the state of CASP3 [PMID 8700869]; CASP7.
Each of CASP3, CASP7 changes the state of EIF2S1.
CASP8 changes the state of CASP3 [PMID 8700869, 9765224, 14673001, 15470142, 15936998, 16200196 and 6 more]; CASP7.
CFLAR changes the state of CASP10; CASP8 [PMID 8681376, 9184224, 9311998, 9721089, 10783243, 10894160 and 13 more].
CHUK changes the state of NFKBIA [PMID 7479976, 7739562, 7796813, 7878466, 8550590, 8601309 and 145 more].
CRADD changes the state of CASP10, MAP4K2, MAP4K3, MAP4K4, PIK3CA, PIK3CB, PIK3CD, PIK3CG, PRKCA, PRKCB, PRKCD, PRKCE, PRKCG, PRKCH, PRKCQ; CASP8 [PMID 8681376, 8681377]; MAP3K14 [PMID 9020361].
CYCS changes the state of APAF1 [PMID 10940292, 12097334].
DAXX changes the state of CASP10; CASP8 [PMID 9184224]; MAP3K5 [PMID 16200196, 16406523].
DIABLO changes the state of BIRC2, BIRC3; XIAP [PMID 11230124, 11242052, 11257230, 11257231, 12620238, 15650747 and 1 more].
EIF2AK2 changes the state of EIF2S1 [PMID 3352609, 7622470, 7641700, 9930704, 10026192, 11432733 and 92 more]; TP53 [PMID 1406679, 8327466, 9254608, 9315650, 9467949, 9737981 and 110 more].
FADD changes the state of CASP10 [PMID 924610, 9242610, 9311998, 11717445, 12884866, 16319225 and 4 more]; CASP8 [PMID 8681376, 9184224, 9311998, 9501089, 10783243, 10894160 and 24 more].
FAS changes the state of CASP10 [PMID 924610, 9311998, 11717445]; CASP8 [PMID 8681376, 9184224, 9311998, 9501089, 10783243, 10894160 and 7 more].
FASLG changes the state of CASP10 [PMID 924610, 9311998, 11717445]; CASP8 [PMID 8681376, 9184224, 9311998, 9501089, 10783243, 10894160 and 5 more].
Each of GZMB, GZMH changes the state of CASP10.
Each of HSPA1A, HSPA1B, HSPA1L, HSPA2, HSPA5, HSPA6, HSPA8 changes the state of AIFM1.
IKBKB changes the state of NFKBIA [PMID 7479976, 7739562, 7796813, 7878466, 8550590, 8601309 and 151 more].
Each of LTA, LTB changes the state of CRADD, FADD, RIPK1, TRADD; MAP3K14, TRAF2 [PMID 8548810, 10797013, 18997794].
MAP2K3 changes the state of MAPK3.
MAP2K4 changes the state of MAPK10 [PMID 8878481, 9162092, 9362518, 10318845, 10748139, 11062067 and 69 more]; MAPK8 [PMID 7600581, 7600582, 7652575, 7839144, 7992057, 8137421 and 302 more]; MAPK9 [PMID 7600581, 7600582, 7992057, 8878481, 9162092, 9305638 and 123 more].
MAP2K7 changes the state of MAPK8 [PMID 7839144, 8137421, 8878481, 9162092, 9312068, 9362518 and 250 more].
MAP3K1 changes the state of MAP2K4 [PMID 7600582, 7855889, 7992057, 7997270, 8631303, 8910292 and 21 more]; MAP2K7 [PMID 8974401, 9215629, 9312068, 9362518, 9384583, 9564042 and 10 more].
MAP3K14 changes the state of CHUK [PMID 9244310, 9520446, 10195894, 11239468, 11520989, 12409308 and 35 more]; IKBKB [PMID 9346484, 10022904, 10195894, 10823818, 11325957, 11460167 and 46 more].
MAP3K5 changes the state of MAP2K7 [PMID 8974401, 9215629, 9384583, 9564042, 9743501, 12887920 and 3 more].
MAP4K4 changes the state of MAP3K5 [PMID 9564042, 16337592].
MAPK1 changes the state of ATF1, ATF3, ATF4, ATF6, ATF6B, ATF7, CREM, JDP2; ATF2 [PMID 7535770, 7737129, 7737130, 7824938, 10777545, 10821277 and 63 more].
MAPK10 changes the state of FOS [PMID 11094261]; JUN [PMID 7600582, 7992057, 9184210, 9305638, 9315636, 9407028 and 28 more].
MAPK3 changes the state of ATF1, ATF3, ATF4, ATF6, ATF6B, ATF7, JDP2; ATF2 [PMID 7535770, 7737129, 7737130, 7824938, 10777545, 10821277 and 66 more]; CREM [PMID 11466319, 18220336, 18669648, 19276368, 19664994, 21712546 and 4 more].
MAPK8 changes the state of FOS [PMID 9556577, 10903718, 11094261, 11739397, 15757900, 16197369 and 1 more]; JUN [PMID 1496019, 1922387, 7600582, 7652575, 7737130, 7744008 and 198 more].
MAPK9 changes the state of FOS [PMID 11094261]; JUN [PMID 1496019, 1922387, 7486667, 7600582, 7737130, 7744008 and 178 more].
MCL1 changes the state of BCL2L11.
PIK3CA changes the state of AKT1 [PMID 1374684, 1381348, 1652056, 2466336, 2833705, 7543144 and 701 more]; AKT2 [PMID 1374684, 1381348, 1652056, 2466336, 2833705, 7543144 and 152 more]; AKT3 [PMID 1374684, 1381348, 1652056, 2466336, 2833705, 7543144 and 145 more].
Each of PIK3CB, PIK3CG changes the state of AKT1 [PMID 1374684, 1381348, 1652056, 2466336, 2833705, 7543144 and 185 more]; AKT2 [PMID 1374684, 1381348, 1652056, 2466336, 2833705, 7543144 and 149 more]; AKT3 [PMID 1374684, 1381348, 1652056, 2466336, 2833705, 7543144 and 144 more].
PIK3CD changes the state of AKT1, AKT3 [PMID 1372019, 1374684, 1381348, 2466336, 2833705, 7543144 and 120 more]; AKT2 [PMID 1372019, 1374684, 1381348, 2466336, 2833705, 7543144 and 125 more].
PRKCA changes the state of CHUK [PMID 8614802, 10433815, 11120819, 11175263, 11244088, 11487608 and 6 more]; IKBKB [PMID 8614802, 9346484, 10022904, 10195894, 10433815, 10823818 and 58 more].
PRKCB changes the state of CHUK, IKBKB [PMID 8614802, 10433815, 11120819, 11175263, 11244088, 11487608 and 7 more].
Each of PRKCD, PRKCG, PRKCH changes the state of CHUK, IKBKB.
PRKCE changes the state of CHUK [PMID 8614802, 10433815, 11120819, 11175263, 11244088, 11487608 and 6 more]; IKBKB [PMID 8614802, 9346484, 10022904, 10195894, 10433815, 10823818 and 37 more].
PRKCQ changes the state of CHUK, IKBKB [PMID 8614802, 8638164, 9744859, 10094049, 10433815, 10606001 and 30 more].
PRKRA changes the state of EIF2AK2 [PMID 7519779, 7545299, 8576179, 11134010, 16179259, 17196820 and 1 more].
RIPK1 changes the state of CASP10 [PMID 11717445, 12884866, 16585540, 16618810, 18761323]; CASP8 [PMID 8681376, 8681377, 9311998, 10783243, 10894160, 10894161 and 18 more]; MAP3K14 [PMID 9020361]; MAP4K2, MAP4K3, MAP4K4, PIK3CA, PIK3CB, PIK3CD, PIK3CG, PRKCA, PRKCB, PRKCD, PRKCE, PRKCG, PRKCH, PRKCQ.
TNF changes the state of CRADD, TRADD; FADD [PMID 8681376, 8681377]; MAP3K14 [PMID 8548810, 9020361, 10797013, 18997794]; MAP3K5 [PMID 7534305, 7956951, 8974401, 9374527, 9564042, 9774977 and 7 more]; RIPK1 [PMID 10421793, 11839743, 12692549, 12887920, 15258597, 16282325 and 57 more]; TRAF2 [PMID 8548810, 10797013, 18997794].
TNFRSF1A changes the state of CRADD, TRADD, TRAF2; FADD [PMID 8681376, 8681377]; MAP3K5 [PMID 8974401, 9564042, 9774977]; RIPK1 [PMID 10421793, 11839743, 12692549, 12887920, 15258597, 16282325 and 55 more].
TNFRSF1B changes the state of MAP3K14 [PMID 8548810, 10797013, 18997794].
TRADD changes the state of CASP10, PIK3CA, PIK3CB, PIK3CD, PIK3CG, PRKCA, PRKCB, PRKCD, PRKCE, PRKCG, PRKCH, PRKCQ; CASP8 [PMID 8681376, 8681377, 9311998, 9501089, 10783243, 10894160 and 8 more]; MAP3K14 [PMID 9020361]; MAP4K2, MAP4K3, MAP4K4 [PMID 9405407, 9712898].
TRAF2 changes the state of CASP10, PIK3CA, PIK3CB, PIK3CD, PIK3CG, PRKCA, PRKCB, PRKCD, PRKCE, PRKCG, PRKCH, PRKCQ; CASP8 [PMID 8681376, 8681377, 9311998, 9501089, 10783243, 10894160 and 8 more]; MAP3K14 [PMID 8548810, 9020361, 10797013, 18997792, 18997794]; MAP4K2, MAP4K3, MAP4K4 [PMID 9405407, 9712898].
XIAP changes the state of CASP3 [PMID 8700869, 9390557, 9922454, 10206961, 12011067, 15573119 and 2 more]; CASP7 [PMID 9922454, 11701129, 11752425, 12824163, 16916640]; CASP9 [PMID 10940292, 12097334].
CHUK controls phosphorylation of NFKBIA [PMID 7479976, 7739562, 7796813, 7878466, 8550590, 8601309 and 138 more].
Each of DAXX, FADD, FAS, FASLG, LTA, LTB, MADD, TNF, TNFRSF1A controls phosphorylation of MAP3K5.
IKBKB controls phosphorylation of NFKBIA [PMID 7479976, 7739562, 7796813, 7878466, 8550590, 8601309 and 144 more].
MAP2K3 controls phosphorylation of MAPK1, MAPK3.
MAP2K4 controls phosphorylation of MAPK10 [PMID 8878481, 9162092, 9362518, 10318845, 10748139, 11062067 and 68 more]; MAPK8 [PMID 7600581, 7600582, 7652575, 7839144, 7992057, 8137421 and 301 more]; MAPK9 [PMID 7600581, 7600582, 7992057, 8878481, 9162092, 9305638 and 122 more].
MAP2K7 controls phosphorylation of MAPK10 [PMID 8878481, 9162092, 9362518, 10318845, 10748139, 11062067 and 53 more]; MAPK8 [PMID 7839144, 8137421, 8878481, 9162092, 9312068, 9362518 and 249 more]; MAPK9 [PMID 8878481, 9162092, 9362518, 10318845, 10748139, 11062067 and 94 more].
MAP3K1 controls phosphorylation of MAP2K4 [PMID 7600582, 7855889, 7992057, 7997270, 8631303, 8910292 and 21 more]; MAP2K7 [PMID 9312068, 9639556, 11306453, 14665666, 23312004, 24719451 and 2 more].
MAP3K5 controls phosphorylation of MAP2K3 [PMID 8533096, 8622669, 8663074, 8974401, 9003778, 9162092 and 38 more]; MAP2K4 [PMID 7855889, 7997270, 8974401, 9003778, 9162092, 10727406 and 21 more]; MAP2K7 [PMID 16200196, 16406523, 16537970].
Each of MAP4K2, MAP4K3, MAP4K4 controls phosphorylation of MAP3K1 [PMID 7600581, 7600582, 7992057, 8910292, 9305638, 9487126 and 9 more]; MAP3K5.
AIFM1 controls transport of ENDOG.
Each of BAG3, BCL2, BCL2L11, BCL2L2, BCL2L2-PABPN1, BOK, TMBIM6 controls transport of BAK1, BAX.
BAK1 controls transport of AIFM1; DIABLO [PMID 10929711, 12660240, 12941691, 17724022].
BAX controls transport of CYCS [PMID 12660240, 12941691, 16200196].
BCL2L1 controls transport of BAK1, BAX, CYCS.
Each of HSPA1A, HSPA1B, HSPA1L, HSPA2, HSPA5, HSPA6, HSPA8 controls transport of AIFM1.
Found in complexes with one another: LTA, TNFRSF1B, TRAF2.
Found in complexes with one another: CRADD, RIPK1, TRADD, TRAF2 [PMID 8612133, 8943045, 12796506, 16537970, 20005846].
Found in complexes with one another: LTB, TNFRSF1B, TRAF2.
Found in complexes with one another: TNF, TNFRSF1B, TRAF2 [PMID 8612133, 20005846, 25609706].
Found in complexes with one another: NFKB1, NFKBIA [PMID 9738011, 11973130, 12620219, 12972430, 14743216, 15653317].
Found in complexes with one another: NFKB2, NFKBIA [PMID 14743216].
Found in complexes with one another: NFKBIA, REL [PMID 9135156, 14743216].
Found in complexes with one another: NFKBIA, RELA [PMID 9135156, 9738011, 9751059, 11973130, 12620219, 12972430 and 3 more].
Found in complexes with one another: NFKBIA, RELB [PMID 14743216].
Found in complexes with one another: DAXX, FADD, FAS, FASLG [PMID 9501089, 11717445, 15383280, 16200196, 18635548].
Found in complexes with one another: FADD, TRADD [PMID 12796506, 16537970].
Found in complexes with one another: LTA, MADD, TNFRSF1A.
Found in complexes with one another: LTB, MADD, TNFRSF1A.
Found in complexes with one another: MADD, TNF, TNFRSF1A [PMID 8612133, 16537970, 20005846].
Found in complexes with one another: TNFRSF10A, TNFSF10.
Found in complexes with one another: TNFRSF10B, TNFSF10 [PMID 27542249].
Found in complexes with one another: TNFRSF10C, TNFSF10.
Found in complexes with one another: TNFRSF10D, TNFSF10.
Found in complexes with one another: GZMB, IGF2R.
Found in complexes with one another: GZMH, IGF2R.
Found in complexes with one another: BAK1, BAX.
Found in complexes with one another: BCL2, BIK.
Found in complexes with one another: FOS, JUN [PMID 7816143, 8628277, 9334186, 9443941, 9510247, 9732876 and 8 more].